3-Carboxy-1-hydroxypropyl-ThPP
KEGG compound C05381
Also called: Succinate semialdehyde-thiamin diphosphate

[Properties]
Formula: C16H25N4O10P2S
Exact mass: 527.0767
Mol weight: 527.41

[Reactions]
2-Oxoglutarate + Thiamin diphosphate <=> 3-Carboxy-1-hydroxypropyl-ThPP + CO2 (R00621, EC 1.2.4.2)
3-Carboxy-1-hydroxypropyl-ThPP + Enzyme N6-(lipoyl)lysine <=> [Dihydrolipoyllysine-residue succinyltransferase] S-succinyldihydrolipoyllysine + Thiamin diphosphate (R03316, EC 1.2.4.2)

[Pathways]
Citrate cycle (TCA cycle) (map00020)
Lipoic acid metabolism (map00785)

[Cross-references]
PubChem: 7755
ChEBI: 1463
J-GLOBAL: J2.755.812G
